Metabolic and gene expression analysis of apple (Malus × domestica) carotenogenesis
Metabolic and gene expression analysis of apple (Malus × domestica) carotenogenesis. Charles Ampomah-Dwamena, et al. J Exp Bot. 2012 Jul;63(12):4497-4511. PMC3421989, F1

. The apple carotenoid biosynthetic pathway with arrows showing enzymatic conversions of substrates from the isoprene biosynthesis pathway. CRH-β, β-carotene hydroxylase; CRH-ε, epsilon-carotene hydroxylase; CRTISO, carotene isomerase; DMAPP, dimethylallyl diphosphate; GGPPS, geranyl geranyl pyrophosphate synthase; IPP, isopentenyl pyrophosphate; IPPI, isopentenyl pyrophosphate isomerase; LCY-β, β-lycopene cyclase; LCY-ε, epsilon lycopene cyclase; NXS, neoxanthin synthase; PDS, phytoene desaturase; PSY, phytoene synthase; VDE, violaxanthin de-expoxidase; ZDS, φ-carotene desaturase; ZEP, zeaxanthin epoxidase; ZISO, φ-carotene isomerase.

Text mining of the figure suggests these Homo sapiens genes: SLC26A4, CRH
